Pathway figure: Sonic hedgehog signaling pathway
Paper: Canonical Sonic Hedgehog Signaling in Early Lung Development. Hugo Fernandes-Silva, et al. J Dev Biol. 2017 Mar;5(1):3. PMC5831770, F1
Possible Homo sapiens genes, matched automatically to the figure's text: SHH, GLI2, SUFU, GLI3, SMO, PTCH1

Caption: Sonic hedgehog signaling pathway. (1) ON state: SHH protein binds to PTCH1 receptor, at the cell surface level. This event abolishes SMO inhibition that can move to the primary cilia to induce GLI activation through SUFU detachment. Then, GLI2A and GLI3A translocate to the nucleus in order to promote the transcription of target genes; GLI2A acts as the main activator. (2) OFF state: In the absence of SHH ligand, PTCH1 inhibits SMO, and GLIs are phosphorylated by PKA/CK1/GSK3 complex. GLI2R and GLI3R are formed and can follow two possible destinations: proteasome degradation or translocation into the nucleus to repress the transcription of targets genes. In this case, GLI3R is the major repressor.
